MONOMER0-4184 (cpd29388) in ModelSEED biochemistry

Formed in:
- ATP + EVGS-MONOMER <=> ADP + MONOMER0-4184 (rxn28758)
Consumed in:
- MONOMER0-4184 <=> MONOMER0-4185 (rxn28759)